Organism: Drosophila melanogaster
Source: iPTMnet
Note: the organism is that of the substrates

Substrates (phosphorylation sites) (1):
- meng (meng-po): S334 (UniProt); PMID 29473541

Enzyme: PKA
